Pathway: putrescine biosynthesis via L-ornithine pathway
Organism: Homo sapiens (Human)

Class: Amine and polyamine biosynthesis

Sub-pathway: putrescine from L-ornithine
Step 1 of 1: Ornithine decarboxylase, gene ODC1, UniProt P11926, EC 4.1.1.17
  L-ornithine + H(+) = putrescine + CO2 [RHEA:22964] PMID:17407445
  Cofactors: pyridoxal 5'-phosphate
  Regulation: Inhibited by S-nitrosylation (PubMed:10462479, PubMed:11461922). Inhibited by antizymes (AZs) OAZ1, OAZ2 and OAZ3 in response to polyamine levels. AZs inhibit the assembly of the functional homodimer by binding to ODC monomers. Additionally, OAZ1 targets ODC monomers for ubiquitin-independent proteolytic destruction by the 26S proteasome (PubMed:17900240). Inhibited by 1-amino-oxy-3-aminopropane (APA, an isosteric analog of putrescine) (PubMed:17407445). Irreversibly inhibited by alpha-difluoromethylornithine (DFMO) (PubMed:17407445).
  Function: Catalyzes the first and rate-limiting step of polyamine biosynthesis that converts ornithine into putrescine, which is the precursor for the polyamines, spermidine and spermine. Polyamines are essential for cell proliferation and are implicated in cellular processes, ranging from DNA replication to apoptosis.
